GDP-mannose 6-dehydrogenase
KEGG ortholog K00066
Symbol: algD
EC: 1.1.1.132

Reactions catalysed
- GDP-mannose + H2O + 2 NAD+ <=> GDP-D-mannuronate + 2 NADH + 2 H+ (R00880)

Pathways
- Fructose and mannose metabolism (map00051)
- Amino sugar and nucleotide sugar metabolism (map00520)
- Metabolic pathways (map01100)
- Biosynthesis of nucleotide sugars (map01250)
- Two-component system (map02020)

Functional classification
- Enzymes > 1. Oxidoreductases > 1.1  Acting on the CH-OH group of donors > 1.1.1  With NAD+ or NADP+ as acceptor > 1.1.1.132  GDP-mannose 6-dehydrogenase

Genes in model organisms
- Pseudomonas aeruginosa PAO1: algD

Cross-references
- GO: 0047919

References
- Snook CF et al. Crystal structure of GDP-mannose dehydrogenase: a key enzyme of alginate biosynthesis in P. aeruginosa. Biochemistry 42:4658-68 (2003) doi:10.1021/bi027328k
- Deretic V et al. Pseudomonas aeruginosa infection in cystic fibrosis: nucleotide sequence and transcriptional regulation of the algD gene. Nucleic Acids Res 15:4567-81 (1987) PMID:3108855
